Pathway: tetrahydrofolate interconversion
Organism: Pelotomaculum thermopropionicum (strain DSM 13744 / JCM 10971 / SI)

Class: One-carbon metabolism

Member: Bifunctional protein FolD, gene folD (PTH_1183), UniProt A5D323, EC 1.5.1.5, 3.5.4.9
  (6R)-5,10-methylene-5,6,7,8-tetrahydrofolate + NADP(+) = (6R)-5,10-methenyltetrahydrofolate + NADPH [RHEA:22812]
  (6R)-5,10-methenyltetrahydrofolate + H2O = (6R)-10-formyltetrahydrofolate + H(+) [RHEA:23700]
  Evidence for the pathway: by sequence model
Member: Serine hydroxymethyltransferase, gene glyA (PTH_2824), UniProt A5CYB7, EC 2.1.2.1
  (6R)-5,10-methylene-5,6,7,8-tetrahydrofolate + glycine + H2O = (6S)-5,6,7,8-tetrahydrofolate + L-serine [RHEA:15481]
  Cofactors: pyridoxal 5'-phosphate
  Location: Cytoplasm
  Function: Catalyzes the reversible interconversion of serine and glycine with tetrahydrofolate (THF) serving as the one-carbon carrier. This reaction serves as the major source of one-carbon groups required for the biosynthesis of purines, thymidylate, methionine, and other important biomolecules. Also exhibits THF-independent aldolase activity toward beta-hydroxyamino acids, producing glycine and aldehydes, via a retro-aldol mechanism.
  Evidence for the pathway: by sequence model
